Enzyme: all-trans-retinol dehydrogenase (NAD+)
EC 1.1.1.105
Class: Oxidoreductases > Acting on the CH-OH group of donors > With NAD+ or NADP+ as acceptor
Systematic name: all-trans retinol:NAD+ oxidoreductase
Also called: retinol (vitamin A1) dehydrogenase; MDR; microsomal retinol dehydrogenase; retinol dehydrogenase (misleading); retinal reductase (ambiguous); retinene reductase; epidermal retinol dehydrogenase 2; SDR16C5 (gene name); RDH16 (gene name)

[Reaction]
  all-trans-retinol---[cellular-retinol-binding-protein] + NAD+ = all-trans-retinal---[cellular-retinol-binding-protein] + NADH + H+

[Reactions in KEGG]
  Retinol + NAD+ <=> Retinal + NADH + H+ (R02124)

[Substrates]
  all-trans-retinol---[cellular-retinol-binding-protein]; NAD+

[Products]
  all-trans-retinal---[cellular-retinol-binding-protein]; NADH; H+

[Pathways]
  Retinol metabolism (map00830)
  Metabolic pathways (map01100)

[Comment]
  The enzyme recognizes all-trans-retinol and all-trans-retinal as substrates and exhibits a strong preference for NAD+/NADH as cofactors. Recognizes the substrate both in free form and when bound to cellular-retinol-binding-protein (CRBP1), but has higher affinity for the bound form [2]. No activity with 11-cis-retinol or 11-cis-retinal (cf. EC 1.1.1.315, 11-cis-retinol dehydrogenase). Also active with 3alpha-hydroxysteroids [2].

[Orthologs]
  17beta-estradiol 17-dehydrogenase / all-trans-retinol dehydrogenase (NAD+) / 3alpha(17beta)-hydroxysteroid dehydrogenase (NAD+) (HSD17B6, K13369): human HSD17B6
  dehydrogenase/reductase SDR family member 7C (DHRS7C, K11167): human DHRS7C
  all-trans-retinol dehydrogenase (NAD+) (SDR16C5, K15734): human SDR16C5

[History]
  EC 1.1.1.105 created 1972, modified 2011

[References]
  Koen AL and Shaw CR. Retinol and alcohol dehydrogenases in retina and liver. Biochim Biophys Acta 128:48-54 (1966) PMID:5972368
  Gough WH et al. cDNA cloning and characterization of a new human microsomal NAD+-dependent dehydrogenase that oxidizes all-trans-retinol and 3alpha-hydroxysteroids. J Biol Chem 273:19778-85 (1998) PMID:9677409
  Matsuzaka Y et al. Identification of the hRDH-E2 gene, a novel member of the SDR family, and its increased expression in psoriatic lesion. Biochem Biophys Res Commun 297:1171-80 (2002) PMID:12372410
  Lee SA et al. Biochemical characterization of human epidermal retinol dehydrogenase 2. Chem Biol Interact 178:182-7 (2009) PMID:18926804
